Automatic matches of the figure's words to Homo sapiens gene names (unchecked): TW, GNAS, GNG2, TAB1, TAB2, PTEN, MLEC, PLN, PPID, RYR2, EOS

Caption: (A) Single pathway view showing the non-canonical Wnt-signaling pathway. Protein CDC42 (highlighted) was clicked on the diagram [(A2) red rectangle], triggering the highlighting of the corresponding node on the tree (A1), the coloring of all its instances in the diagram (A2 red rectangle) and also the opening of the ‘Details’ panel (showing GO annotations) at the bottom (A4). Additionally, a context-popup-window displays the structure of CDC42 (A3). (B) Multi-pathway view showing the calcium signaling pathway, with the view zoomed in to the Sarcoplasmic region. The pathway from IPAVS curated in the context of cardiac tissue (top) is compared with corresponding pathway from KEGG. The IPAVS pathway shows many more interactions specific to cardiac tissue regulating calcium homeostasis.
Paper: IPAVS: Integrated Pathway Resources, Analysis and Visualization System. Pradeep Kumar Sreenivasaiah, et al. Nucleic Acids Res. 2012 Jan;40(Database issue):D803-D808. PMC3245119, F2
Pathway figure: Non-canonical Wnt-signaling pathway
